Organism: Bos taurus
Type: enzyme
General function: Involved in signal transducer activity
Specific function: Guanine nucleotide-binding proteins (G proteins) are involved as a modulator or transducer in various transmembrane signaling systems. The beta and gamma chains are required for the GTPase activity, for replacement of GDP by GTP, and for G protein-effector interaction.

Associated metabolites:
Guanine

Protein: Guanine nucleotide-binding protein G(I)/G(S)/G(O) subunit gamma-3 (gene GNG3, UniProt P63214, BMDBP02196)